Chorismate biosynthesis in Photorhabdus laumondii subsp. laumondii (strain DSM 15139 / CIP 105565 / TT01) (Photorhabdus luminescens subsp. laumondii)

Class: Metabolic intermediate biosynthesis

Sub-pathway: chorismate from D-erythrose 4-phosphate and phosphoenolpyruvate
Step 2 of 7: 3-dehydroquinate synthase, gene aroB (plu0089), UniProt Q7NA56, EC 4.2.3.4
  7-phospho-2-dehydro-3-deoxy-D-arabino-heptonate = 3-dehydroquinate + phosphate [RHEA:21968]
  Cofactors: NAD(+), Co(2+), Zn(2+)
  Location: Cytoplasm
  Function: Catalyzes the conversion of 3-deoxy-D-arabino-heptulosonate 7-phosphate (DAHP) to dehydroquinate (DHQ).
  Evidence for the pathway: by sequence model
Step 3 of 7: 3-dehydroquinate dehydratase, gene aroQ (plu4073), UniProt Q7N030, EC 4.2.1.10
  3-dehydroquinate = 3-dehydroshikimate + H2O [RHEA:21096]
  Function: Catalyzes a trans-dehydration via an enolate intermediate.
  Evidence for the pathway: by sequence model
Step 4 of 7: Shikimate dehydrogenase (NADP(+)), gene aroE (plu4691), UniProt Q7MYI6, EC 1.1.1.25
  shikimate + NADP(+) = 3-dehydroshikimate + NADPH + H(+) [RHEA:17737]
  Evidence for the pathway: by sequence model
Step 5 of 7: Shikimate kinase 1, gene aroK (plu0090), UniProt Q7NA55, EC 2.7.1.71
  shikimate + ATP = 3-phosphoshikimate + ADP + H(+) [RHEA:13121]
  Cofactors: Mg(2+)
  Location: Cytoplasm
  Evidence for the pathway: by sequence model
Step 5 of 7: Shikimate kinase 2, gene aroL (plu1245), UniProt Q7N7B0, EC 2.7.1.71
  shikimate + ATP = 3-phosphoshikimate + ADP + H(+) [RHEA:13121]
  Cofactors: Mg(2+)
  Location: Cytoplasm
  Function: Catalyzes the specific phosphorylation of the 3-hydroxyl group of shikimic acid using ATP as a cosubstrate.
  Evidence for the pathway: by sequence model
Step 6 of 7: 3-phosphoshikimate 1-carboxyvinyltransferase, gene aroA (plu1620), UniProt Q7N6D5, EC 2.5.1.19
  3-phosphoshikimate + phosphoenolpyruvate => 5-O-(1-carboxyvinyl)-3-phosphoshikimate + phosphate [RHEA:21256]
  Location: Cytoplasm
  Evidence for the pathway: by sequence model
Step 7 of 7: Chorismate synthase, gene aroC (plu3189), UniProt Q7N299, EC 4.2.3.5
  5-O-(1-carboxyvinyl)-3-phosphoshikimate = chorismate + phosphate [RHEA:21020]
  Cofactors: FMNH2
  Evidence for the pathway: by sequence model
